6-phosphofructokinase, L4 homotetramer
Organism: Mus musculus
Complex Portal accession: CPX-2052
Also called: Phosphofructokinase, liver-type homotetramer; PFK-L4; 6-phosphofructokinase; phosphofructokinase; phosphohexokinase; 6PF-1-K; Pfk-1; PFK
Assembly: Homotetramer

Catalyzes the phosphorylation of fructose 6-phosphate to fructose 1,6-bisphosphate in the presence of MgATP, the first irreversible step for glycolysis. Predominant form in the liver.

Properties: Km vs fructose bisphosphate=2.3mM when [ATP]=2.0mM. Inhibited by ATP and citrate; activated by glucose 1,6 diphosphate.

Gene Ontology: 6-phosphofructokinase complex (GO:0005945); 6-phosphofructokinase activity (GO:0003872); glycolytic process (GO:0006096)

Components:
- Pfkl (ATP-dependent 6-phosphofructokinase, liver type, UniProt P12382), 4 copies

EC: 2.7.1.11
Evidence: biological system reconstruction evidence based on orthology evidence used in manual assertion (ECO:0005544)
References: PMID 11949936